Pathway: L-leucine biosynthesis
Organism: Geobacillus thermodenitrificans (strain NG80-2)

Class: Amino-acid biosynthesis

Sub-pathway: L-leucine from 3-methyl-2-oxobutanoate
Step 1 of 4: 2-isopropylmalate synthase, gene leuA (GTNG_2587), UniProt A4IRH8, EC 2.3.3.13
  3-methyl-2-oxobutanoate + acetyl-CoA + H2O = (2S)-2-isopropylmalate + CoA + H(+) [RHEA:21524]
  Cofactors: Mn(2+)
  Location: Cytoplasm
  Evidence for the pathway: by sequence model
Step 2 of 4: 3-isopropylmalate dehydratase large subunit, gene leuC (GTNG_2585), UniProt A4IRH6, EC 4.2.1.33
  (2R,3S)-3-isopropylmalate = (2S)-2-isopropylmalate [RHEA:32287]
  Cofactors: [4Fe-4S] cluster
  Evidence for the pathway: by sequence model
